# RANBP2 (RAN binding protein 2)

Organism: Homo sapiens
Source: PhosphoSitePlus regulatory sites

Modified sites with a known effect (5):
- T2153 phosphorylation: LLDIPLQtPHKLVDT | function: molecular association, regulation; intracellular localization | protein binding: BICD2 (induced) | note: targets BicD2 to the NE of RGP cells to induce apical nuclear migration | PMID 26051540
- S2246 phosphorylation: SSSSVHAsPLASSPV | function: molecular association, regulation; intracellular localization | protein binding: BICD2 (induced) | note: targets BicD2 to the NE of RGP cells to induce apical nuclear migration | PMID 26051540
- S2251 phosphorylation: HASPLASsPVRKNLF | function: molecular association, regulation; intracellular localization | protein binding: BICD2 (induced) | note: targets BicD2 to the NE of RGP cells to induce apical nuclear migration | PMID 26051540
- S2276 phosphorylation: FSFKSALsPSKSPAK | function: molecular association, regulation; intracellular localization | protein binding: BICD2 (induced) | note: targets BicD2 to the NE of RGP cells to induce apical nuclear migration | PMID 26051540
- S2280 phosphorylation: SALSPSKsPAKLNQS | function: molecular association, regulation; intracellular localization | protein binding: BICD2 (induced) | note: targets BicD2 to the NE of RGP cells to induce apical nuclear migration | PMID 26051540

Protein type: Adaptor/scaffold; EC 5.2.1.8; EC 6.3.2.-; Ligase; Nuclear export; Nucleoporin; SUMO LIGASE; SUMO conjugating system; SUMO ligase
UniProt: P49792
